MNXR199960: reaction in the MetaNetX namespace

Reaction: L-lysyl-5'-AMP + a holo-[MxcG non-ribosomal peptide synthase] = L-lysyl-[MxcG non-ribosomal peptide synthase] + H(+) + AMP
Mass and charge balanced.
Compounds:
- L-lysyl-5'-AMP (MNXM1129581; chebi:176581), C16H27N7O8P, charge 1, SMILES NC1=NC=NC2=C1N=CN2[C@@H]1O[C@H](COP(=O)([O-])OC(=O)[C@@H]([NH3+])CCCC[NH3+])[C@@H](O)[C@H]1O
- a holo-[MxcG non-ribosomal peptide synthase] (MNXM1563001; metacycM:MxcG), C14H25N3O8PS*2, charge -1, SMILES [*]N[C@@H](COP(=O)([O-])OCC(C)(C)[C@@H](O)C(=O)NCCC(=O)NCCS)C([*])=O
- L-lysyl-[MxcG non-ribosomal peptide synthase] (MNXM1562965; metacycM:Lysyl-MxcG), C20H39N5O9PS*2, charge 1, SMILES [*]N[C@@H](COP(=O)([O-])OCC(C)(C)[C@@H](O)C(=O)NCCC(=O)NCCSC(=O)[C@@H]([NH3+])CCCC[NH3+])C([*])=O
- H(+) (MNXM1; mnx:PROTON), H, charge 1, SMILES [H+]
- AMP (MNXM728294; chebi:456215), C10H12N5O7P, charge -2, SMILES NC1=NC=NC2=C1N=CN2[C@@H]1O[C@H](COP(=O)([O-])[O-])[C@@H](O)[C@H]1O

The same reaction in each source database:
- MetaCyc RXN-23308: (L-lysyl)adenylate + a holo-[MxcG non-ribosomal peptide synthase] => L-lysyl-[MxcG non-ribosomal peptide synthase] + AMP + H+
